One subsystem of OptFlux repository model iMF721, a genome-scale metabolic model of an organism that the file does not name: 16 reactions and 15 genes.
The model file names no subsystems; reactions are grouped by the subsystem or pathway that their identifiers have in BiGG, VMH, KEGG or MetaCyc, so a group may be only a fragment of its pathway.

reaction | equation | compartment | EC | gene rule | PMID
2-Dehydro-3-deoxy-D-octonate-8-phosphate | Phosphate + H+ + 3-Deoxy-D-manno-octulosonate8-phosphate <=> H2O + Phosphoenolpyruvate + D-Arabinose5-phosphate | cytosol | 4.1.2.16 | PSHAa1063 | -
3-Deoxy-D-manno-octulosonate-8-phosphate 8-phosphohydrolase | H2O + 3-Deoxy-D-manno-octulosonate8-phosphate <=> Phosphate + H+ + KDO | cytosol | 3.1.3.45 | PSHAa2547 | -
CTP:3-deoxy-D-manno-octulosonate cytidylyltransferase | CTP + KDO => PPi + CMP-KDO | cytosol | 2.7.7.38 | PSHAa1658 | -
3-deoxy-D-manno-octulosonic acid transferase | CMP-KDO + KDO-lipid IV(A) <=> CMP + kdo2-lipid iva | cytosol | 2.-.-.- | PSHAa2325 | -
Endotoxin Synthesis (lauroyl transferase) | kdo2-lipid iva + Dodecanoyl-ACP => Lauroyl-KDO2-lipid IV(A) + ACP | cytosol | 2.3.1.- | PSHAa2593 | -
(R)-3-Hydroxytetradecanoly-[acyl-carrier-protein]:UDP-N-acetyl- | UDP-N-acetylglucosamine + HMA <=> UDP-3-O-(beta-hydroxymyristoyl)-N-acetylglucosamine + ACP | cytosol | 2.3.1.129 | PSHAa2024 | -
UDP-3-O-acetylglucosamine deacetylase | H2O + UDP-3-O-(beta-hydroxymyristoyl)-N-acetylglucosamine <=> Acetate + UDP-3-O-(beta-hydroxymyristoyl)-D-glucosamine | cytosol | 3.5.1.- | PSHAa2498 | -
UDP-3-O-(3-hydroxymyristoyl)glucosamine acyltransferase | H+ + UDP-2,3-bis(3-hydroxytetradecanoyl)glucosamine + ACP <=> UDP-3-O-(beta-hydroxymyristoyl)-D-glucosamine + HMA | cytosol | 2.3.1.- | PSHAa2026 | -
3-deoxy-D-manno-octulosonic acid transferase | CMP-KDO + Lipid IV(A) <=> CMP + KDO-lipid IV(A) | cytosol | 2.-.-.- | PSHAa2325 | -
sedoheptulose 7-phosphate isomerase | Sedoheptulose7-phosphate <=> D-Glycero-D-manno-heptose7-phosphate | cytosol | 5.-.-.- | (PSHAa2524) or (PSHAa2324) | -
D-glycero-D-manno-heptose 7-phosphate kinase | ATP + D-Glycero-D-manno-heptose7-phosphate => ADP + D-Glycero-D-manno-heptose1-7-bisphosphate | cytosol | 2.7.-.- | PSHAa2323 | -
D-glycero-D-manno-heptose 1,7-bisphosphate phosphatase | H2O + D-Glycero-D-manno-heptose1-7-bisphosphate => Phosphate + H+ + D-Glycero-D-manno-heptose1-phosphate | cytosol | 3.1.-.- | PSHAa2317 | -
D-glycero-D-manno-hepose 1-phosphate adenyltransferase | ATP + D-Glycero-D-manno-heptose1-phosphate => PPi + ADP-D-glycero-D-manno-heptose | cytosol | 2.7.-.- | PSHAa2323 | -
UDP-2,3-bis(3-hydroxytetradecanoyl)glucosamine diphosphatase | H2O + UDP-2,3-bis(3-hydroxytetradecanoyl)glucosamine => UMP + Lipid X | cytosol | 3.6.1.- | PSHAa2067 | -
UDP-2,3-bis(3-hydroxytetradecanoyl)-beta-D-glucosamine:2,3-bis-(3- | UDP-2,3-bis(3-hydroxytetradecanoyl)glucosamine + Lipid X <=> UDP + Lipid A disaccharide | cytosol | 2.4.1.182 | PSHAa2017 | -
ATP:2,3,2',3'-tetrakis(3-hydroxytetradecanoyl)-D-glucosaminyl-beta- | ATP + Lipid A disaccharide <=> ADP + Lipid IV(A) | cytosol | 2.7.1.130 | PSHAa1660 | -

Genes: PSHAa2024, PSHAa1063, PSHAa2323, PSHAa2547, PSHAa2498, PSHAa2017, PSHAa2593, PSHAa1660, PSHAa2317, PSHAa1658, PSHAa2524, PSHAa2324, PSHAa2026, PSHAa2067, PSHAa2325

Subsystem: Lipopolysaccharide biosynthesis